PI3K gamma
Signalling relations curated in SPIKE. Organism: Homo sapiens.
the catalytic subunit p110 gamma associates with the regulatory subunit p101, which interacts with Gprotein-coupled receptors
The G beta gamma sensitivity of a PI3K is
dependent upon a tightly associated adaptor, p101. Cell 89: 105114

Complex with members: PIK3CG, PIK3R5
Upstream: GPCR activates (+) PI3K gamma, acting on PIK3R5 [Carpenter 1993, PMID 7683653] [Dorsam 2007, PMID 17251915] [Murga 1998, PMID 9668091]
Downstream: PI3K gamma activates (+) the regulation of PIP3 by PI(4,5)P2, acting on PI(4,5)P2 [Lempi?inen 2009, PMID 19779456]